Summary of the signaling pathways involved in hair follicle morphogenesis and regeneration
Epidermal Stem Cells of the Skin. Cédric Blanpain, et al. Annu Rev Cell Dev Biol. ;22:339-373. PMC2405915, F8

Summary of the signaling pathways involved in hair follicle morphogenesis and regeneration. This schematic summarizes many of the signaling pathways involved in hair follicle morphogenesis and hair follicle regeneration. Wnt/β-catenin signaling acts early in hair follicle specification and quiescent bulge stem cell (SC) activation. The sonic hedgehog (Shh) signaling pathway acts in the second step to promote embryonic and adult hair germ proliferation. Bone morphogenetic protein (BMP), Notch, and Wnt/β-catenin signaling pathways act further downstream to allow the normal differentiation of matrix cells into the hair shaft (HS) and its inner root sheath (IRS) envelope.
